MNXR106060: Resistance-Nodulation-Cell Division (RND)

Reaction: hydrogencarbonate (MNXM1094693) [side 1] + Glutathionyl-leuc4 (MNXM162246) [side 1] + Taurochenodeoxycholate (MNXM731820) [side 2] = hydrogencarbonate (MNXM1094693) [side 2] + Glutathionyl-leuc4 (MNXM162246) [side 2] + Taurochenodeoxycholate (MNXM731820) [side 1]
Mass and charge balanced. Transport between compartments.
EC numbers: 2.A.60.1.14

The same reaction in each source database:
- BiGG r2163 (Resistance-Nodulation-Cell Division (RND)): Bicarbonate [extracellular] + Taurochenodeoxycholate [cytosol] + Glutathionyl-leuc4 [extracellular] = Bicarbonate [cytosol] + Taurochenodeoxycholate [extracellular] + Glutathionyl-leuc4 [cytosol]
